Transferred to 1.1.5.8
EC 1.1.99.25
Class: Oxidoreductases > Acting on the CH-OH group of donors > With unknown physiological acceptors

Comment:
Transferred entry: quinate dehydrogenase (pyrroloquinoline-quinone). Now EC 1.1.5.8, quinate dehydrogenase (quinone)

History:
EC 1.1.99.25 created 1992, modified 2004, deleted 2010
